Reaction: (S)-reticuline + S-adenosyl-L-methionine = S-adenosyl-L-homocysteine + H(+) + laudanine(1+)
Mass and charge balanced.
Compounds:
- (S)-reticuline (MNXM1059; chebi:57873), C19H24NO4, charge 1, SMILES COC1=CC2=C(C=C1O)[C@H](CC1=CC(O)=C(OC)C=C1)[NH+](C)CC2
- S-adenosyl-L-methionine (MNXM1363767; chebi:59789), C15H23N6O5S, charge 1, SMILES C[S+](CC[C@H]([NH3+])C(=O)[O-])C[C@H]1O[C@@H](N2C=NC3=C2N=CN=C3N)[C@H](O)[C@@H]1O
- S-adenosyl-L-homocysteine (MNXM1102167; chebi:57856), C14H20N6O5S, charge 0, SMILES NC1=NC=NC2=C1N=CN2[C@@H]1O[C@H](CSCC[C@H]([NH3+])C(=O)[O-])[C@@H](O)[C@H]1O
- H(+) (MNXM1; mnx:PROTON), H, charge 1, SMILES [H+]
- laudanine(1+) (MNXM728988; chebi:76102), C20H26NO4, charge 1, SMILES COC1=CC2=C(C=C1OC)C(CC1=CC(O)=C(OC)C=C1)[NH+](C)CC2

The same reaction in each source database:
- KEGG: (S)-Reticuline + S-Adenosyl-L-methionine <=> Laudanine + S-Adenosyl-L-homocysteine

Names: S-adenosyl-L-methionine:(S)-reticuline 7-O-methyltransferase; (R,S)-reticuline 7-O-methyltransferase
EC numbers: 2.1.1.291 ((R,S)-reticuline 7-O-methyltransferase)
Source identifiers: KEGG R08787
MetaNetX MNXR198013
